A drug group

Class
  Anti-inflammatory
  DG01504  Nonsteroidal anti-inflammatory drug (NSAID)
  DG01922  Selective COX2 inhibitor
  DG01907  Anti-inflammatory drug, coxibs

Name of this drug group: Parecoxib
KEGG drug group DG00759

Members
  D03716  Parecoxib (USAN/INN)
  D03717  Parecoxib sodium (USAN)

Comment
  ATC code: M01AH04
